Reaction: UDPglucuronate + 3alpha-Hydroxy-5beta-androstan-17-one <-> UDP + Etiocholan-3alpha-ol-17-one 3-glucuronide (SABIO-RK)
Pathways: Steroid hormone biosynthesis
KEGG Reaction: R04352